A compound

Properties
* Formula: C5H7NO5
* Exact mass: 161.0324
* Mol weight: 161.11

Reactions
* this compound + H2O <=> Formate + L-Aspartate (R00526, EC 3.5.1.15, 3.5.1.8)
* N-Formimino-L-aspartate + H2O <=> this compound + Ammonia (R03188, EC 3.5.3.5)

Pathways
* Histidine metabolism (map00340)
* Metabolic pathways (map01100)

Name of this compound: N-Formyl-L-aspartate
KEGG compound C01044

Cross-references
* CAS: 19427-28-2
* PubChem: 4286
* ChEBI: 48429
* J-GLOBAL: J242.809A
